Candidate Homo sapiens genes, from OCR of the figure and alias matching: MCM8, MCM4, MCM7, MCM6, MCMDC2, MCM9, MCM2, MCM3, MCM5, C2

Caption: Pathways involving ECM, MCM and HCM. Reactions shown in red represent the ethylmalonyl-CoA pathway for acetyl-CoA assimilation while those in black represent reactions within this pathway that lead to glyoxylate regeneration that supports the serine cycle. The pathway for degradation of MBTE is shown in blue.
Paper: Novel B12-dependent Acyl-CoA Mutases and their Biotechnological Potential. Cracan Valentin, et al. Biochemistry. ;51(31):6039-6046. PMC3448797, Figure 5
Pathway figure: Pathways involving ECM, MCM and HCM
